hsa-miR-4514
Homo sapiens, miRTarBase

Content: experimentally tested microRNA to target interactions; genes are those of the organism named

Weak evidence from HITS-CLIP, PMID 19536157 (9):
FLVCR1, HSPA4, MAPK1, NKPD1, NLRC5, PKNOX1, PTK2B, RPP14, TRIM67

Weak evidence from HITS-CLIP, PMID 23313552 (16):
DARS1, NEK4, HACD2, QDPR, OSBPL2, CAV1, ITPRIPL2, ATXN3, XPO6, AGXT2, FYTTD1, HAUS5, ATP1B3, TFDP2, MLEC, KIAA1328

Weak evidence from HITS-CLIP, PMID 23824327 (25):
- FRMPD3 (FERM and PDZ domain containing 3)
- PLAAT3 (phospholipase A and acyltransferase 3)
- KLHL21 (kelch like family member 21)
- CPM (carboxypeptidase M)
- TMEM105 (TMEM105 long non-coding RNA)
- FOXP4 (forkhead box P4)
- LRRC40 (leucine rich repeat containing 40)
- MLLT6 (MLLT6, PHD finger containing)
- RAB3B (RAB3B, member RAS oncogene family)
- TASOR (transcription activation suppressor)
- TMEM132C (transmembrane protein 132C)
- METTL14 (methyltransferase 14, N6-adenosine-methyltransferase non-catalytic subunit)
- XRCC3 (X-ray repair cross complementing 3)
- NNT (nicotinamide nucleotide transhydrogenase)
- DDA1 (DET1 and DDB1 associated 1)
- CCL16 (C-C motif chemokine ligand 16)
- IGSF6 (immunoglobulin superfamily member 6)
- VEGFB (vascular endothelial growth factor B)
- CSRP1 (cysteine and glycine rich protein 1)
- AMZ1 (archaelysin family metallopeptidase 1)
- DNAH17 (dynein axonemal heavy chain 17)
- ELOB (elongin B)
- CAVIN4 (caveolae associated protein 4)
- LINC02907 (long independently transcribed non-coding RNA 2907)
- BRCC3 (BRCA1/BRCA2-containing complex subunit 3)

Weak evidence from HITS-CLIP, PMID 27418678 (3):
- AGO1 (argonaute RISC component 1)
- IFFO2 (intermediate filament family orphan 2)
- SHISA2 (shisa family member 2)

Weak evidence from PAR-CLIP, PMID 20371350 (6):
RFC5, TSN, VASN, RPL7L1, ASGR2, FOXC1

Weak evidence from PAR-CLIP, PMID 21572407 (4):
- EVI5L (ecotropic viral integration site 5 like)
- PDCD1 (programmed cell death 1)
- TXLNA (taxilin alpha)
- WARS2 (tryptophanyl tRNA synthetase 2, mitochondrial)

Weak evidence from PAR-CLIP, PMID 22012620 (7):
- CDK18 (cyclin dependent kinase 18)
- FRK (fyn related Src family tyrosine kinase)
- SLC66A2 (solute carrier family 66 member 2)
- TPM4 (tropomyosin 4)
- C18orf32 (chromosome 18 open reading frame 32)
- SFT2D2 (SFT2 domain containing 2)
- RAB15 (RAB15, member RAS oncogene family)

Weak evidence from PAR-CLIP, PMID 22291592 (2):
- MORC2 (MORC family CW-type zinc finger 2)
- BTRC (beta-transducin repeat containing E3 ubiquitin protein ligase)

Weak evidence from PAR-CLIP, PMID 23446348 (9):
- ARHGDIA (Rho GDP dissociation inhibitor alpha)
- ARRDC2 (arrestin domain containing 2)
- CLIC4 (CLIC family member 4)
- FBXO17 (F-box protein 17)
- IRAK3 (interleukin 1 receptor associated kinase 3)
- PEX26 (peroxisomal biogenesis factor 26)
- SLU7 (spliceosome associated SLU7)
- SRSF2 (serine and arginine rich splicing factor 2)
- YIPF4 (Yip1 domain family member 4)

Weak evidence from PAR-CLIP, PMID 23592263 (34):
- CCNF (cyclin F)
- CHAC1 (ChaC glutathione specific gamma-glutamylcyclotransferase 1)
- CS (citrate synthase)
- CTDNEP1 (CTD nuclear envelope phosphatase 1)
- CYP4A11 (cytochrome P450 family 4 subfamily A member 11)
- DTX2 (deltex E3 ubiquitin ligase 2)
- FEM1A (fem-1 homolog A)
- GRK2 (G protein-coupled receptor kinase 2)
- HSD11B1L (hydroxysteroid 11-beta dehydrogenase 1 like)
- KCNJ11 (potassium inwardly rectifying channel subfamily J member 11)
- KLHL18 (kelch like family member 18)
- MDM2 (MDM2 proto-oncogene)
- MIDN (midnolin)
- PER1 (period circadian regulator 1)
- PHYHIP (phytanoyl-CoA 2-hydroxylase interacting protein)
- PIM2 (Pim-2 proto-oncogene, serine/threonine kinase)
- PPP1R11 (protein phosphatase 1 regulatory inhibitor subunit 11)
- RIF1 (replication timing regulatory factor 1)
- RMI1 (RecQ mediated genome instability 1)
- SGPP2 (sphingosine-1-phosphate phosphatase 2)
- SLC35H1 (solute carrier family 35 member H1)
- SLC37A2 (solute carrier family 37 member 2)
- SNORC (secondary ossification center associated regulator of chondrocyte maturation)
- SPAM1 (sperm adhesion molecule 1)
- SYT7 (synaptotagmin 7)
- TBC1D25 (TBC1 domain family member 25)
- TIPE3 (TNF alpha induced protein 8 like 3)
- TMEM214 (transmembrane protein 214)
- TNRC6B (trinucleotide repeat containing adaptor 6B)
- TRPS1 (transcriptional repressor GATA binding 1)
- VPS37B (VPS37B subunit of ESCRT-I)
- XRCC6 (X-ray repair cross complementing 6)
- ZBTB7A (zinc finger and BTB domain containing 7A)
- ZIC5 (Zic family zinc finger 5)

Weak evidence from PAR-CLIP, PMID 24398324 (2):
PARD6B, INTU

Weak evidence from PAR-CLIP, PMID 26701625 (42):
ACVRL1, ANKRD65, APOBEC3C, BCAP31, BCL2L2-PABPN1, CALM3, CBX2, CEP170B, CLDN4, FDFT1, GTF3C1, HMGN2, KCNK5, MCM5, MICOS10-NBL1, MLLT1, MYO18A, NBL1, NDRG1, NFIC, NONO, NPLOC4, NRGN, NUDT8, PTMS,
PTPN9, R3HDM4, RAB1B, RANGAP1, RETREG2, S100A16, SAMD4B, SBF1, SELENON, SLC25A22, SLC25A6, SLC29A1, SRF, THY1, TRMT5, WASF2, ZNF460

Weak evidence from PAR-CLIP, PMID 27292025 (19):
TMT1A, RETSAT, TRAPPC2B, SERTAD1, NDUFB11, ATP5F1A, GNAI3, GINM1, HOXA10, PHETA1, FIBCD1, CRPPA, CTDSP2, MIEF2, TMED10, ZNF490, SESN1, SURF4, NBPF11
